Curated chemical-gene interactions, Comparative Toxicogenomics Database (part 3 of 3)
Organism: Rattus norvegicus

- [Oleic Acid co-treated with the compound] results in increased lipid droplet formation, in Hepatocytes, Cell Line, Transformed (PMID 35151815)
- [Oleic Acid co-treated with the compound] results in increased lipid droplet formation, in Hepatocytes, Cells, Cultured (PMID 35151815)
- [osteum co-treated with the compound] results in increased lipid droplet formation, in Myoblasts, Cardiac, Cells, Cultured (PMID 35798905)
- the compound results in increased lipid droplet formation, in Myoblasts, Cell Line (PMID 33604948)
- the compound results in increased lipid droplet formation, in Liver, Cell Line, Transformed (PMID 39142430)
- SIRT6 protein inhibits the reaction [[osteum co-treated with the compound] results in increased lipid droplet formation], in Myoblasts, Cardiac, Cells, Cultured (PMID 35798905)
- SOD2 protein inhibits the reaction [[osteum co-treated with the compound] results in increased lipid droplet formation], in Myoblasts, Cardiac, Cells, Cultured (PMID 35798905)
- tetrabromobisphenol A inhibits the reaction [[Oleic Acid co-treated with the compound] results in increased lipid droplet formation], in Liver, Cell Line, Tumor, Intracellular Space (PMID 25048947)
- Triiodothyronine inhibits the reaction [[Oleic Acid co-treated with the compound] results in increased lipid droplet formation], in Liver, Cell Line, Tumor, Intracellular Space (PMID 25048947)
- [daidzein affects lipid metabolic process] which affects the abundance of the compound, in Plasma (PMID 39954026)
- geraniol inhibits the reaction [the compound results in increased lipid oxidation], in Hepatocytes, Cells, Cultured (PMID 26695085)
- geraniol inhibits the reaction [[the compound results in increased lipid oxidation] which results in increased abundance of Malondialdehyde], in Hepatocytes, Cells, Cultured (PMID 26695085)
- the compound results in increased lipid oxidation, in Hepatocytes, Cells, Cultured (PMID 26695085)
- [the compound results in increased lipid oxidation] which results in increased abundance of Malondialdehyde, in Hepatocytes, Cells, Cultured (PMID 26695085)
- [the compound results in increased mitochondrial DNA metabolic process] which results in decreased maintenance of location in cell, in Myocytes, Cardiac, Cell Line, Mitochondria (PMID 35235096)
- STING1 protein promotes the reaction [[the compound results in increased mitochondrial DNA metabolic process] which results in decreased maintenance of location in cell], in Myocytes, Cardiac, Cell Line, Mitochondria (PMID 35235096)
- the compound results in increased mitochondrial DNA metabolic process, in Myocytes, Cardiac, Cell Line, Mitochondria (PMID 35235096)
- STING1 protein promotes the reaction [the compound results in increased mitochondrial DNA metabolic process], in Myocytes, Cardiac, Cell Line, Mitochondria (PMID 35235096)
- Cadmium promotes the reaction [the compound results in decreased mitochondrion organization], in Liver, Cell Line, Transformed, Mitochondria (PMID 39142430)
- the compound results in decreased mitochondrion organization, in Liver, Cell Line, Transformed, Mitochondria (PMID 39142430)
- 7-hydroxycoumarin inhibits the reaction [the compound results in increased necrotic cell death], in Hepatocytes, Cells, Cultured (PMID 34979142)
- the compound results in increased necrotic cell death, in Hepatocytes, Cells, Cultured (PMID 34979142)
- Scopoletin inhibits the reaction [the compound results in increased necrotic cell death], in Hepatocytes, Cells, Cultured (PMID 34979142)
- geraniol inhibits the reaction [the compound results in increased negative regulation of ATP biosynthetic process], in Hepatocytes, Cells, Cultured (PMID 26695085)
- the compound results in increased negative regulation of ATP biosynthetic process, in Hepatocytes, Cells, Cultured (PMID 26695085)
- AICA ribonucleotide inhibits the reaction [the compound affects negative regulation of cAMP-dependent protein kinase activity], in Adipose Tissue (PMID 25108154)
- dorsomorphin inhibits the reaction [AICA ribonucleotide inhibits the reaction [the compound affects negative regulation of cAMP-dependent protein kinase activity]], in Adipose Tissue (PMID 25108154)
- dorsomorphin inhibits the reaction [Metformin inhibits the reaction [the compound affects negative regulation of cAMP-dependent protein kinase activity]], in Adipose Tissue (PMID 25108154)
- dorsomorphin inhibits the reaction [Resveratrol inhibits the reaction [the compound affects negative regulation of cAMP-dependent protein kinase activity]], in Adipose Tissue (PMID 25108154)
- dorsomorphin inhibits the reaction [Salicylic Acid inhibits the reaction [the compound affects negative regulation of cAMP-dependent protein kinase activity]], in Adipose Tissue (PMID 25108154)
- Metformin inhibits the reaction [the compound affects negative regulation of cAMP-dependent protein kinase activity], in Adipose Tissue (PMID 25108154)
- [Niacinamide results in decreased activity of SIRT1 protein] inhibits the reaction [AICA ribonucleotide inhibits the reaction [the compound affects negative regulation of cAMP-dependent protein kinase activity]], in Adipose Tissue (PMID 25108154)
- [Niacinamide results in decreased activity of SIRT1 protein] inhibits the reaction [Metformin inhibits the reaction [the compound affects negative regulation of cAMP-dependent protein kinase activity]], in Adipose Tissue (PMID 25108154)
- [Niacinamide results in decreased activity of SIRT1 protein] inhibits the reaction [Resveratrol inhibits the reaction [the compound affects negative regulation of cAMP-dependent protein kinase activity]], in Adipose Tissue (PMID 25108154)
- [Niacinamide results in decreased activity of SIRT1 protein] inhibits the reaction [Salicylic Acid inhibits the reaction [the compound affects negative regulation of cAMP-dependent protein kinase activity]], in Adipose Tissue (PMID 25108154)
- the compound affects negative regulation of cAMP-dependent protein kinase activity, in Adipose Tissue (PMID 25108154)
- Resveratrol inhibits the reaction [the compound affects negative regulation of cAMP-dependent protein kinase activity], in Adipose Tissue (PMID 25108154)
- Salicylic Acid inhibits the reaction [the compound affects negative regulation of cAMP-dependent protein kinase activity], in Adipose Tissue (PMID 25108154)
- 3-aminobenzamide inhibits the reaction [the compound results in increased negative regulation of cell population proliferation], in Insulin-Secreting Cells, Cell Line, Tumor (PMID 19513971)
- MIR141 mRNA promotes the reaction [the compound results in increased negative regulation of cell population proliferation], in Myocytes, Cardiac, Cell Line (PMID 34897970)
- the compound results in increased negative regulation of cell population proliferation, in Insulin-Secreting Cells, Cell Line, Tumor (PMID 19513971)
- the compound results in increased negative regulation of cell population proliferation, in Myocytes, Cardiac, Cell Line (PMID 34897970)
- 3-aminobenzamide inhibits the reaction [the compound results in increased negative regulation of insulin secretion involved in cellular response to glucose stimulus], in Insulin-Secreting Cells, Cell Line, Tumor (PMID 19513971)
- bisphenol A promotes the reaction [[the compound co-treated with Glucose] results in increased negative regulation of insulin secretion involved in cellular response to glucose stimulus], in Pancreas, Islets of Langerhans, Cell Line, Tumor (PMID 38844119)
- [the compound co-treated with Glucose] results in increased negative regulation of insulin secretion involved in cellular response to glucose stimulus, in Pancreas, Islets of Langerhans, Cell Line, Tumor (PMID 38844119)
- the compound results in increased negative regulation of insulin secretion involved in cellular response to glucose stimulus, in Insulin-Secreting Cells, Cell Line, Tumor (PMID 19513971)
- 2-(4-morpholinyl)-8-phenyl-4H-1-benzopyran-4-one inhibits the reaction [[Polyribonucleotides results in decreased expression of MIR141 mRNA] inhibits the reaction [the compound results in increased negative regulation of mitochondrial membrane potential]], in Myocytes, Cardiac, Cell Line (PMID 34897970)
- [Acetylcysteine results in decreased abundance of Reactive Oxygen Species] inhibits the reaction [the compound results in increased negative regulation of mitochondrial membrane potential], in Myocytes, Cardiac, Cell Line, Mitochondria (PMID 35235096)
- C1QTNF9 protein inhibits the reaction [the compound results in increased negative regulation of mitochondrial membrane potential], in Myocytes, Cardiac, Cells, Cultured (PMID 32278738)
- MIR141 mRNA promotes the reaction [the compound results in increased negative regulation of mitochondrial membrane potential], in Myocytes, Cardiac, Cell Line (PMID 34897970)
- N-(N-(3,5-difluorophenacetyl)alanyl)phenylglycine tert-butyl ester inhibits the reaction [[Polyribonucleotides results in decreased expression of MIR141 mRNA] inhibits the reaction [the compound results in increased negative regulation of mitochondrial membrane potential]], in Myocytes, Cardiac, Cell Line (PMID 34897970)
- the compound results in increased negative regulation of mitochondrial membrane potential, in Myocytes, Cardiac, Cells, Cultured (PMID 32278738)
- the compound results in increased negative regulation of mitochondrial membrane potential, in Myocytes, Cardiac, Cell Line (PMID 34897970)
- the compound results in increased negative regulation of mitochondrial membrane potential, in Myocytes, Cardiac, Cell Line, Mitochondria (PMID 35235096)
- [Polyribonucleotides results in decreased expression of MIR141 mRNA] inhibits the reaction [the compound results in increased negative regulation of mitochondrial membrane potential], in Myocytes, Cardiac, Cell Line (PMID 34897970)
- [TEMPO results in decreased abundance of Reactive Oxygen Species] inhibits the reaction [the compound results in increased negative regulation of mitochondrial membrane potential], in Myocytes, Cardiac, Cell Line, Mitochondria (PMID 35235096)
- [Aconitine affects palmitic acid metabolic process] which results in increased abundance of the compound, in Heart (PMID 33236894)
- [Methomyl affects palmitic acid metabolic process] which results in increased abundance of the compound, in Urine (PMID 28425351)
- [[Vitamin E co-treated with Methomyl] affects palmitic acid metabolic process] which results in increased abundance of the compound, in Urine (PMID 28425351)
- [the compound co-treated with Sincalide] results in increased pancreatic amylase secretion, in Pancreas, Exocrine, Acinar Cells, Cells, Cultured (PMID 26873426)
- 3-aminobenzamide inhibits the reaction [the compound results in increased positive regulation of apoptotic process], in Insulin-Secreting Cells, Cell Line, Tumor (PMID 19513971)
- ATG5 protein promotes the reaction [C1QTNF9 protein inhibits the reaction [the compound results in increased positive regulation of apoptotic process]], in Myocytes, Cardiac, Cells, Cultured (PMID 32278738)
- C1QTNF9 protein inhibits the reaction [the compound results in increased positive regulation of apoptotic process], in Myocytes, Cardiac, Cells, Cultured (PMID 32278738)
- the compound results in increased positive regulation of apoptotic process, in Insulin-Secreting Cells, Cell Line, Tumor (PMID 19513971)
- the compound results in increased positive regulation of apoptotic process, in Myocytes, Cardiac, Cells, Cultured (PMID 32278738)
- STING1 protein promotes the reaction [the compound results in increased positive regulation of apoptotic process], in Myocytes, Cardiac, Cell Line, Mitochondria (PMID 35235096)
- [the compound co-treated with Sincalide] results in increased positive regulation of cell death, in Pancreas, Exocrine, Acinar Cells, Cells, Cultured (PMID 26873426)
- geraniol inhibits the reaction [the compound results in increased positive regulation of cysteine-type endopeptidase activity involved in execution phase of apoptosis], in Hepatocytes, Cells, Cultured (PMID 26695085)
- the compound results in increased positive regulation of cysteine-type endopeptidase activity involved in execution phase of apoptosis, in Hepatocytes, Cells, Cultured (PMID 26695085)
- ATG5 protein promotes the reaction [C1QTNF9 protein inhibits the reaction [the compound results in increased positive regulation of cytolysis]], in Myocytes, Cardiac, Cells, Cultured (PMID 32278738)
- bafilomycin A1 promotes the reaction [the compound results in increased positive regulation of cytolysis], in Myocytes, Cardiac, Cells, Cultured (PMID 32278738)
- C1QTNF9 protein inhibits the reaction [the compound results in increased positive regulation of cytolysis], in Myocytes, Cardiac, Cells, Cultured (PMID 32278738)
- MIR141 mRNA promotes the reaction [the compound results in increased positive regulation of cytolysis], in Myocytes, Cardiac, Cell Line (PMID 34897970)
- MIR141 mRNA promotes the reaction [[the compound results in increased positive regulation of cytolysis] results in increased secretion of [CKM protein binds to CKB protein]], in Myocytes, Cardiac, Cell Line (PMID 34897970)
- MIR141 mRNA promotes the reaction [[the compound results in increased positive regulation of cytolysis] which results in increased secretion of TNNI3 protein], in Myocytes, Cardiac, Cell Line (PMID 34897970)
- the compound results in increased positive regulation of cytolysis, in Myocytes, Cardiac, Cells, Cultured (PMID 32278738)
- the compound results in increased positive regulation of cytolysis, in Myocytes, Cardiac, Cell Line (PMID 34897970)
- [the compound results in increased positive regulation of cytolysis] results in increased secretion of [CKM protein binds to CKB protein], in Myocytes, Cardiac, Cell Line (PMID 34897970)
- [the compound results in increased positive regulation of cytolysis] which results in increased secretion of TNNI3 protein, in Myocytes, Cardiac, Cell Line (PMID 34897970)
- Sirolimus inhibits the reaction [the compound results in increased positive regulation of cytolysis], in Myocytes, Cardiac, Cells, Cultured (PMID 32278738)
- the compound affects positive regulation of inflammatory response, in Adipose Tissue (PMID 25108154)
- the compound results in decreased positive regulation of insulin secretion involved in cellular response to glucose stimulus, in Insulin-Secreting Cells, Cell Line, Tumor (PMID 28027979)
- 2-(4-morpholinyl)-8-phenyl-4H-1-benzopyran-4-one inhibits the reaction [[Polyribonucleotides results in decreased expression of MIR141 mRNA] inhibits the reaction [the compound results in increased positive regulation of intrinsic apoptotic signaling pathway]], in Myocytes, Cardiac, Cell Line (PMID 34897970)
- MIR141 mRNA promotes the reaction [the compound results in increased positive regulation of intrinsic apoptotic signaling pathway], in Myocytes, Cardiac, Cell Line (PMID 34897970)
- N-(N-(3,5-difluorophenacetyl)alanyl)phenylglycine tert-butyl ester inhibits the reaction [[Polyribonucleotides results in decreased expression of MIR141 mRNA] inhibits the reaction [the compound results in increased positive regulation of intrinsic apoptotic signaling pathway]], in Myocytes, Cardiac, Cell Line (PMID 34897970)
- the compound results in increased positive regulation of intrinsic apoptotic signaling pathway, in Myocytes, Cardiac, Cell Line (PMID 34897970)
- [Polyribonucleotides results in decreased expression of MIR141 mRNA] inhibits the reaction [the compound results in increased positive regulation of intrinsic apoptotic signaling pathway], in Myocytes, Cardiac, Cell Line (PMID 34897970)
- [the compound co-treated with Sincalide] results in increased positive regulation of NIK/NF-kappaB signaling, in Pancreas, Exocrine, Acinar Cells, Cells, Cultured (PMID 26873426)
- [[the compound co-treated with Sincalide] results in increased positive regulation of NIK/NF-kappaB signaling] which affects the localization of RELA protein, in Pancreas, Exocrine, Acinar Cells, Cells, Cultured (PMID 26873426)
- Quercetin inhibits the reaction [[Sincalide co-treated with the compound] results in increased positive regulation of NIK/NF-kappaB signaling], in Pancreas, Exocrine, Acinar Cells, Cells, Cultured (PMID 26873426)
- Quercetin inhibits the reaction [[[Sincalide co-treated with the compound] results in increased positive regulation of NIK/NF-kappaB signaling] which results in increased localization of RELA protein], in Pancreas, Exocrine, Acinar Cells, Cells, Cultured (PMID 26873426)
- ATG5 protein promotes the reaction [C1QTNF9 protein inhibits the reaction [the compound results in increased positive regulation of reactive oxygen species biosynthetic process]], in Myocytes, Cardiac, Cells, Cultured (PMID 32278738)
- C1QTNF9 protein inhibits the reaction [the compound results in increased positive regulation of reactive oxygen species biosynthetic process], in Myocytes, Cardiac, Cells, Cultured (PMID 32278738)
- geraniol inhibits the reaction [the compound results in increased positive regulation of reactive oxygen species biosynthetic process], in Hepatocytes, Mitochondria, Cells, Cultured (PMID 26695085)
- the compound results in increased positive regulation of reactive oxygen species biosynthetic process, in Insulin-Secreting Cells, Cell Line, Tumor (PMID 28027979)
- the compound results in increased positive regulation of reactive oxygen species biosynthetic process, in Hepatocytes, Mitochondria, Cells, Cultured (PMID 26695085)
- the compound results in increased positive regulation of reactive oxygen species biosynthetic process, in Myocytes, Cardiac, Cells, Cultured (PMID 32278738)
- the compound results in increased positive regulation of reactive oxygen species biosynthetic process, in Myocytes, Cardiac, Cell Line, Mitochondria (PMID 35235096)
- [the compound results in increased positive regulation of reactive oxygen species biosynthetic process] which results in increased abundance of Peroxides, in Insulin-Secreting Cells, Cell Line, Tumor (PMID 28027979)
- the compound results in increased positive regulation of response to oxidative stress, in Insulin-Secreting Cells, Cell Line, Tumor (PMID 28027979)
- geraniol inhibits the reaction [the compound results in increased positive regulation of sequestering of triglyceride], in Hepatocytes, Cells, Cultured (PMID 26695085)
- [Glucose co-treated with the compound] results in increased positive regulation of sequestering of triglyceride, in Insulin-Secreting Cells, Cell Line, Tumor (PMID 28027979)
- the compound results in increased positive regulation of sequestering of triglyceride, in Hepatocytes, Cells, Cultured (PMID 26695085)
- 4-hydroxyisoleucine inhibits the reaction [[the compound results in increased reactive oxygen species biosynthetic process] which results in increased abundance of Reactive Oxygen Species], in Muscle Fibers, Skeletal, Cell Line (PMID 25109277)
- Acetylcysteine inhibits the reaction [the compound results in increased reactive oxygen species biosynthetic process], in Myocytes, Cardiac, Cell Line (PMID 30259999)
- Exenatide inhibits the reaction [the compound results in increased reactive oxygen species biosynthetic process], in Pancreas, Insulin-Secreting Cells, Cell Line, Tumor (PMID 27939242)
- imoxin inhibits the reaction [the compound results in increased reactive oxygen species biosynthetic process], in Myocytes, Cardiac, Cell Line (PMID 30259999)
- the compound results in increased reactive oxygen species biosynthetic process, in Pancreas, Insulin-Secreting Cells, Cell Line, Tumor (PMID 27939242)
- the compound results in increased reactive oxygen species biosynthetic process, in Myocytes, Cardiac, Cell Line (PMID 30259999)
- [the compound results in increased reactive oxygen species biosynthetic process] which results in increased abundance of Reactive Oxygen Species, in Muscle Fibers, Skeletal, Cell Line (PMID 25109277)
- 7-hydroxycoumarin inhibits the reaction [[the compound affects reactive oxygen species metabolic process] which results in increased abundance of Reactive Oxygen Species], in Hepatocytes, Cells, Cultured (PMID 34979142)
- Cadmium promotes the reaction [[the compound results in increased reactive oxygen species metabolic process] which results in increased abundance of Reactive Oxygen Species], in Liver, Cell Line, Transformed, Mitochondria (PMID 39142430)
- CYBA mutant form inhibits the reaction [the compound results in increased reactive oxygen species metabolic process], in Blood Vessels, Myocytes, Smooth Muscle, Cells, Cultured (PMID 24080574)
- ENDOG protein inhibits the reaction [[[osteum co-treated with the compound] affects reactive oxygen species metabolic process] which results in increased abundance of Reactive Oxygen Species], in Myoblasts, Cardiac, Cells, Cultured (PMID 35798905)
- FUNDC1 protein inhibits the reaction [Cadmium promotes the reaction [[the compound results in increased reactive oxygen species metabolic process] which results in increased abundance of Reactive Oxygen Species]], in Liver, Cell Line, Transformed, Mitochondria (PMID 39142430)
- MitoTEMPO inhibits the reaction [Cadmium promotes the reaction [[the compound results in increased reactive oxygen species metabolic process] which results in increased abundance of Reactive Oxygen Species]], in Liver, Cell Line, Transformed, Mitochondria (PMID 39142430)
- [osteum co-treated with the compound] affects reactive oxygen species metabolic process, in Myoblasts, Cardiac, Cells, Cultured (PMID 35798905)
- [[osteum co-treated with the compound] affects reactive oxygen species metabolic process] which results in increased abundance of Reactive Oxygen Species, in Myoblasts, Cardiac, Cells, Cultured (PMID 35798905)
- the compound affects reactive oxygen species metabolic process, in Myoblasts, Cell Line (PMID 33604948)
- the compound affects reactive oxygen species metabolic process, in Hepatocytes, Cells, Cultured (PMID 34979142)
- [the compound affects reactive oxygen species metabolic process] which results in increased abundance of Reactive Oxygen Species, in Myoblasts, Cell Line (PMID 33604948)
- [the compound affects reactive oxygen species metabolic process] which results in increased abundance of Reactive Oxygen Species, in Hepatocytes, Cells, Cultured (PMID 34979142)
- the compound results in increased reactive oxygen species metabolic process, in Blood Vessels, Aorta (PMID 24080574)
- the compound results in increased reactive oxygen species metabolic process, in Blood Vessels, Myocytes, Smooth Muscle, Cells, Cultured (PMID 24080574)
- the compound results in increased reactive oxygen species metabolic process, in Aorta (PMID 24080574)
- the compound results in increased reactive oxygen species metabolic process, in Liver, Cell Line, Transformed, Mitochondria (PMID 39142430)
- [the compound results in increased reactive oxygen species metabolic process] which results in increased abundance of Reactive Oxygen Species, in Liver, Cell Line, Transformed, Mitochondria (PMID 39142430)
- Scopoletin inhibits the reaction [[the compound affects reactive oxygen species metabolic process] which results in increased abundance of Reactive Oxygen Species], in Hepatocytes, Cells, Cultured (PMID 34979142)
- SIRT6 protein inhibits the reaction [[[osteum co-treated with the compound] affects reactive oxygen species metabolic process] which results in increased abundance of Reactive Oxygen Species], in Myoblasts, Cardiac, Cells, Cultured (PMID 35798905)
- the compound affects regulation of cytokine production involved in inflammatory response, in Adipose Tissue (PMID 25108154)
- [Tetrachlorodibenzodioxin results in increased regulation of fatty acid metabolic process] which results in increased abundance of the compound, in Serum (PMID 28487374)
- [Cisplatin affects regulation of metabolic process] which results in increased abundance of the compound, in Urine (PMID 31926187)
- Cadmium promotes the reaction [the compound affects regulation of mitochondrial membrane potential], in Liver, Cell Line, Transformed, Mitochondria (PMID 39142430)
- the compound affects regulation of mitochondrial membrane potential, in Myoblasts, Cell Line, Mitochondria (PMID 33604948)
- the compound affects regulation of mitochondrial membrane potential, in Liver, Cell Line, Transformed, Mitochondria (PMID 39142430)
- the compound results in increased release of cytochrome c from mitochondria, in Myocytes, Cardiac, Cells, Cultured (PMID 34774660)
- SQSTM1 protein affects the reaction [the compound results in increased release of cytochrome c from mitochondria], in Myocytes, Cardiac, Cells, Cultured (PMID 34774660)
- ENDOG protein inhibits the reaction [[[osteum co-treated with the compound] affects superoxide anion generation] which results in increased abundance of Superoxides], in Myoblasts, Cardiac, Cells, Cultured, Mitochondria (PMID 35798905)
- [osteum co-treated with the compound] affects superoxide anion generation, in Myoblasts, Cardiac, Cells, Cultured, Mitochondria (PMID 35798905)
- [[osteum co-treated with the compound] affects superoxide anion generation] which results in increased abundance of Superoxides, in Myoblasts, Cardiac, Cells, Cultured, Mitochondria (PMID 35798905)
- SIRT6 protein inhibits the reaction [[[osteum co-treated with the compound] affects superoxide anion generation] which results in increased abundance of Superoxides], in Myoblasts, Cardiac, Cells, Cultured, Mitochondria (PMID 35798905)
- SOD2 protein inhibits the reaction [[[osteum co-treated with the compound] affects superoxide anion generation] which results in increased abundance of Superoxides], in Myoblasts, Cardiac, Cells, Cultured, Mitochondria (PMID 35798905)
- Bezafibrate inhibits the reaction [[Oleic Acid co-treated with the compound] results in increased triglyceride biosynthetic process], in Hepatocytes, Cells, Cultured (PMID 26190035)
- [Oleic Acid co-treated with the compound] results in increased triglyceride biosynthetic process, in Hepatocytes, Cells, Cultured (PMID 26190035)
- quercetin 3-O-glucuronide inhibits the reaction [[Oleic Acid co-treated with the compound] results in increased triglyceride biosynthetic process], in Hepatocytes, Cells, Cultured (PMID 26190035)
- [Oleic Acid co-treated with the compound] affects triglyceride metabolic process, in Liver, Cell Line, Tumor, Intracellular Space (PMID 25048947)
- [[Oleic Acid co-treated with the compound] affects triglyceride metabolic process] which results in increased abundance of Triglycerides, in Liver, Cell Line, Tumor, Intracellular Space (PMID 25048947)
- [[[Oleic Acid co-treated with the compound] affects triglyceride metabolic process] which results in increased abundance of Triglycerides] which results in increased secretion of Triglycerides, in Liver, Cell Line, Tumor, Intracellular Space (PMID 25048947)
- tetrabromobisphenol A inhibits the reaction [[[Oleic Acid co-treated with the compound] affects triglyceride metabolic process] which results in increased abundance of Triglycerides], in Liver, Cell Line, Tumor, Intracellular Space (PMID 25048947)
- tetrabromobisphenol A inhibits the reaction [[[[Oleic Acid co-treated with the compound] affects triglyceride metabolic process] which results in increased abundance of Triglycerides] which results in increased secretion of Triglycerides], in Liver, Cell Line, Tumor, Intracellular Space (PMID 25048947)
- Triiodothyronine inhibits the reaction [[[Oleic Acid co-treated with the compound] affects triglyceride metabolic process] which results in increased abundance of Triglycerides], in Liver, Cell Line, Tumor, Intracellular Space (PMID 25048947)
- Triiodothyronine inhibits the reaction [[[[Oleic Acid co-treated with the compound] affects triglyceride metabolic process] which results in increased abundance of Triglycerides] which results in increased secretion of Triglycerides], in Liver, Cell Line, Tumor, Intracellular Space (PMID 25048947)
- AICA ribonucleotide inhibits the reaction [the compound inhibits the reaction [Acetylcholine affects vasodilation]], in Adipose Tissue, Aorta, Thoracic (PMID 25108154)
- Metformin inhibits the reaction [the compound inhibits the reaction [Acetylcholine affects vasodilation]], in Adipose Tissue, Aorta, Thoracic (PMID 25108154)
- the compound inhibits the reaction [Acetylcholine affects vasodilation], in Adipose Tissue, Aorta, Thoracic (PMID 25108154)
- Resveratrol inhibits the reaction [the compound inhibits the reaction [Acetylcholine affects vasodilation]], in Adipose Tissue, Aorta, Thoracic (PMID 25108154)
- Salicylic Acid inhibits the reaction [the compound inhibits the reaction [Acetylcholine affects vasodilation]], in Adipose Tissue, Aorta, Thoracic (PMID 25108154)

Compound: Palmitic Acid (MeSH D019308)
